Organism: Escherichia coli K-12

Reactions catalysed
3-Phosphoglyceric acid => 2-Phospho-D-glyceric acid
2-Phosphoglyceric acid => 3-Phosphoglyceric acid

Enzyme or complex: 2,3-bisphosphoglycerate-independent phosphoglycerate mutase (gpmM, UniProt P37689)